Text mining of the figure suggests these Homo sapiens genes: CD80, CD4, MTOR

Caption: Effects of APS on ICIs, CAR-T therapy, and DC cancer vaccines within the TME. This involves the enhancement of ICIs through the PI3K/Akt/mTOR pathway. APS-induced activation of DCs improves the effectiveness of adoptive immunotherapy with cytokine-induced killer (CIK) cells and APS components, particularly abundant in dextran, which act as potent adjuvants for DC-based cancer immunotherapy vaccines. The blue arrow belongs to the APS-stimulated adoptive cell immunotherapy arrow, the purple arrow belongs to the APS-stimulated immune checkpoint inhibitor arrow, and the pink arrow belongs to the APS-stimulated DC cancer vaccine arrow. The black up arrow indicates an increase in a certain factor during APS stimulation, and the black down arrow indicates a decrease in a certain factor during APS stimulation
Paper: Anticancer Mechanism of Astragalus Polysaccharide and Its Application in Cancer Immunotherapy. Ziqing He, et al. Pharmaceuticals (Basel). 2024 May;17(5). PMC11124422, F3
Pathway figure: APS on ICIs, CAR-T therapy, and DC cancer vaccines within the TME
